Ortholog: microRNA 449
KEGG ortholog K17377
Symbol: MIR449

[Pathways]
MicroRNAs in cancer (map05206)

[Functional classification]
KEGG Orthology (KO) > Brite Hierarchies > Protein families: signaling and cellular processes > Exosome
KEGG Orthology (KO) > Brite Hierarchies > RNA family > Non-coding RNAs
Exosome > Exosomal RNA > Exosomal RNA of renal carcinoma cells
Non-coding RNAs > Other eukaryotic RNA > Micro RNA

[Genes in model organisms]
Homo sapiens (human): MIR449C, MIR449A, MIR449B
Mus musculus (house mouse): Mir449a, Mir449c
Rattus norvegicus (rat): Mir449a, Mir449c

[References]
Lize M et al. MicroRNA-449 in cell fate determination. Cell Cycle 10:2874-82 (2011) PMID:21857159
Vajen B et al. MicroRNA-449a Inhibits Triple Negative Breast Cancer by Disturbing DNA Repair and Chromatid Separation. Int J Mol Sci 23:ijms23095131 (2022) PMID:35563522
Martin A et al. MicroRNAs-449a and -449b exhibit tumor suppressive effects in retinoblastoma. Biochem Biophys Res Commun 440:599-603 (2013) PMID:24120948
